Reaction: NADH + phthalate + 3 H(+) + O2 = Phthalate 3,4-cis-dihydrodiol + NAD(+)
Mass and charge balanced.
Compounds:
- NADH (MNXM10; chebi:57945), C21H27N7O14P2, charge -2, SMILES NC(=O)C1=CN([C@@H]2O[C@H](COP(=O)([O-])OP(=O)([O-])OC[C@H]3O[C@@H](N4C=NC5=C4N=CN=C5N)[C@H](O)[C@@H]3O)[C@@H](O)[C@H]2O)C=CC1
- phthalate (MNXM1245; chebi:17563), C8H4O4, charge -2, SMILES O=C([O-])C1=CC=CC=C1C(=O)[O-]
- H(+) (MNXM1; mnx:PROTON), H, charge 1, SMILES [H+]
- O2 (MNXM735438; chebi:15379), O2, charge 0, SMILES O=O
- Phthalate 3,4-cis-dihydrodiol (MNXM740097; chebi:81665), C8H8O6, charge 0, SMILES O=C(O)C1=C(C(=O)O)[C@@H](O)[C@@H](O)C=C1
- NAD(+) (MNXM8; chebi:57540), C21H26N7O14P2, charge -1, SMILES NC(=O)C1=CC=C[N+]([C@@H]2O[C@H](COP(=O)([O-])OP(=O)([O-])OC[C@H]3O[C@@H](N4C=NC5=C4N=CN=C5N)[C@H](O)[C@@H]3O)[C@@H](O)[C@H]2O)=C1

The same reaction in each source database:
- KEGG: Phthalate + Oxygen + NADH + H+ <=> Phthalate 3,4-cis-dihydrodiol + NAD+
- MetaCyc: H+ + phthalate + dioxygen + NADH => phthalate 3,4-cis-dihydrodiol + NAD+
- ModelSEED: NADH + O2 + H+ + Phthalate = NAD + Phthalate 3,4-cis-dihydrodiol

Names: R09227; phthalate 3,4-dioxygenase
EC numbers: 1.14.12; 1.14.12.-
Source identifiers: KEGG R09227, MetaCyc RXN-11679, ModelSEED rxn16089
MetaNetX MNXR112664
